A biosynthetic gene cluster
Organism: Myxococcus xanthus DK 1622 (NCBI taxon 246197)
Biosynthetic class: NRPS, Type I (thioesterases mchC (Type I); release by macrolactonization); PKS, Iterative type I
Locus: KX622595.1. Evidence linking the locus to the compound: Knock-out studies
Annotation: completeness complete, quality questionable.

Genes, in cluster order
- APZ78763.1: glycosyl hydrolase
- APZ78764.1: multidrug ABC transporter ATP-binding protein. predicted role: transport
- APZ78765.1: membrane protein
- APZ78766.1: uncharacterized protein
- mchA (APZ78767.1): polyketide synthase. predicted role: biosynthetic; domain order PKS_KS(Hybrid-KS) - PKS_AT - PKS_DH - PKS_ER - PKS_KR - PKS_PP
- mchB (APZ78768.1): nonribosomal peptide synthetase. predicted role: biosynthetic; domain order Condensation_LCL - AMP-binding - nMT - PCP - Condensation_LCL - AMP-binding - PCP - Epimerization - TIGR01720
- mchC (APZ78769.1): nonribosomal peptide synthetase. predicted role: biosynthetic; domain order NRPS-COM_Nterm - Condensation_DCL - AMP-binding - PCP - Condensation_LCL - AMP-binding - PCP - Condensation_LCL - AMP-binding - PCP - Condensation_LCL - AMP-binding - PCP - Thioesterase
- mchD (APZ78770.1): membrane protein
- APZ78771.1: ATP-dependent RNA helicase RhlE. predicted role: other
- APZ78772.1: elongation factor G. predicted role: biosynthetic, additional
- APZ78773.1: cyclic nucleotide-binding protein
- APZ78774.1: peptidyl-prolyl cis-trans isomerase
- APZ78775.1: metallophosphatase

Assembly line
Module 1 on mchA (PKS modular): ketosynthase - acyltransferase - dehydratase - enoylreductase - ketoreductase - ACP. iterative
Module 2 on mchB (NRPS type1): condensation (LCL) - adenylation selecting threonine [Structure-based inference] - methyltransferase
Module 3 on mchB (NRPS type1): condensation (LCL) - adenylation selecting alanine [Structure-based inference] - epimerase
Module 4 on mchC (NRPS type1): condensation (DCL) - adenylation selecting leucine [Structure-based inference]
Module 5 on mchC (NRPS type1): condensation (LCL) - adenylation selecting proline [Structure-based inference]
Module 6 on mchC (NRPS type1): condensation (LCL) - adenylation selecting alanine [Structure-based inference]
Module 7 on mchC (NRPS type1): condensation (LCL) - adenylation selecting glutamine [Structure-based inference]

References: PMID 28128551

This cluster makes myxochromide A (MIBiG BGC0001425).

Compounds
- myxochromide A: C45H63N7O9, 845.4687 Da; SMILES CN([C@H]1[C@@H](C)OC(=O)CC[C@H](NC(=O)[C@H](NC(=O)[C@H]2CCCN2C(=O)[C@H](CC(C)C)NC(=O)[C@@H](NC1=O)C)C)C(=O)N)C(=O)/C=C/C=C/C=C/C=C/C=C/C=C/C=C/C=C/C; structure evidence: NMR; Mass spectrometry; Chemical derivatisation